Organism: Homo sapiens

Regulation collected from pathway and interaction resources:
LGALS9 (Galectin-9) acts on [this complex] [CellChatDB, CellPhoneDB; PMID 30120235]

Intercellular roles and location: receptor, transmembrane

Target: BCR+CD22+PTPRC
Identifier: complex of P08575_P11274_P20273